Atp5mg (MGI:MGI:1351597)
GO-CAM causal activity model. Organism: Mus musculus.

Annotated activities:
- Atp5mg has P-type proton-exporting transporter activity [sequence orthology: PMID 10361692]
- Atp5mg acts causally upstream of or within proton motive force-driven ATP synthesis [sequence orthology: PMID 10361692]
Other statements:
- Atp5mg (located in mitochondrial inner membrane) [high throughput direct assay: PMID 12865426]
- Atp5mg (located in mitochondrion (part of brain)) [high throughput direct assay: PMID 14651853]
- Atp5mg (located in mitochondrion (part of heart)) [high throughput direct assay: PMID 14651853]
- Atp5mg (located in mitochondrion (part of liver)) [high throughput direct assay: PMID 14651853]
- Atp5mg (located in mitochondrion (part of metanephros)) [high throughput direct assay: PMID 14651853]
- Atp5mg (located in mitochondrion) [high throughput direct assay: PMID 18614015]
- Atp5mg (part of proton-transporting ATP synthase complex) [sequence orthology: PMID 10361692]